MNXR206778: reaction in the MetaNetX namespace

Reaction: L-rhamnopyranose = L-Rhamnulose
Mass and charge balanced.

The same reaction in each source database:
- VMH RMI: L-Rhamnose => L-Rhamnulose
